# HTCS_Hep regulon

Organism: Bacteroides eggerthii DSM 20697
Source: RegPrecise 3
Regulator type: Transcription factor
Regulation mode: activator (repressor)
Size: 4 genes in 2 operons
Method: comparative genomics reconstruction; positions are relative to the first gene's start codon

Regulated operons:
Operon BT4661-susC_Hep-1-susD_Hep
  Site: ACAAATCTAA-(11)-ACAACTTTGA at -153 (score 8.2)
  BT4661 (BACEGG_00066): Hypothetical protein, presumably involved in heparin utilization
  susC_Hep-1 (BACEGG_00065): TonB-dependent outer membrane transporter of heparin oligosaccharides
  susD_Hep (BACEGG_00064): Outer membrane polysaccharide binding protein for heparin oligosaccharides
Operon hepC
  Site: ACAAATATAG-(11)-ACAAATAGGA at -94 (score 8.4)
  hepC (BACEGG_00070): Heparin lyase I / Heparinase I (EC 4.2.2.7)

Biological process: Heparin utilization
Effector: Heparin
Regulator family: [Other]
Regulator locus tag: BACEGG_00068
Regulog: HTCS_Hep - Bacteroidaceae
